Text mining of the figure suggests these Homo sapiens genes: CADM1, WDTC1, NFU1, S100A9

Caption: Proposed model for observed BNF activity in L. lactis associated with Sierra Mixe maize (1). Lactococci import monosaccharide derivatives of the aerial root mucilage polysaccharide comprised of pentoses (arabinose, xylose) and hexoses (galactose, mannose) [,] as their primary energy source for generating ATP and reducing equivalents based on their lack of a complete Krebs cycle []. Hexose sugars are phosphorylated and fed into glycolysis to generate ATP and reducing equivalents. Arabinose and xylose are catabolized via the non-oxidative branch of the pentose phosphate pathway (PPP) and fed into glycolysis as well through the activity of gene products from the araABD operon and the xylA gene, respectively; (2) Uptake of iron–siderophores (yellow star) is facilitated through action of the YusV and FeuABC transporters. Iron is liberated from siderophores by esterase activity of the BesA protein [], generating cytosolic iron that is readily available for iron–sulfur cluster biosynthesis and other metabolic requirements; (3) The translocation of Hemin, Vitamin B-12 (cobalamin) and heme precursors (blue star) such as protoporphyrin IX occurs by the action of BtuD-like membrane transporters. Exogenous heme (gray star) uptake occurs through the action of ferrichrome ABC transporters [,], or heme assembly through the incorporation of cytosolic iron to imported heme precursors via ferrochelatase encoded by the hemH gene []; (4) Imported or synthesized heme compounds enable a membrane bound respiration chain (RC) and the subsequent elimination of molecular oxygen through the action of the cytochrome bd oxidase encoded by the cydA and cydb genes [,]. A membrane-bound NADH oxidase initiates electron transfer to menaquinone, which passes the reducing power to cytochrome bd oxidase for the reductive conversion of O2 to water and generates a proton motive force via H+ expulsion to the periplasm [,]. O2 depletion is also achieved through the action of cytosolic NADH oxidase. The resulting potential gradient may serve as an additional path for chemical energy by ATP-synthetase [,]; (5) Nitrogen fixation occurs through an uncharacterized system involving the coordination of NIF-related proteins and novel oxidoreductases conferring the reduction of dinitrogen to ammonia or an unknown metabolic product. The NifU, NifS and NifV proteins synthesize 4Fe–4S clusters, which interact with a novel NIFB-like protein to generate a FeMoCo-like metal cofactor potentially involved in the catalytic reduction. Pyruvate and ATP generated from sugar metabolism contribute to electron transfer between the NifJ protein and a secondary electron carrier (Ferredoxin Reductase or Flavodoxin), which relays the reducing equivalent to the site of catalysis.
Paper: Identification of Nitrogen Fixation Genes in Lactococcus Isolated from Maize Using Population Genomics and Machine Learning. Shawn M. Higdon, et al. Microorganisms. 2020 Dec;8(12):2043. PMC7768417, F4
Pathway figure: Proposed model for observed BNF activity in L
